Regulon: HutC regulon
Species: Shewanella piezotolerans WP3
Database: RegPrecise 3
Biological process: Histidine utilization
Effector: cis-Urocanic acid
Regulator family: GntR/Others
Regulator locus tag: swp_0132
Regulog: HutC - Shewanellaceae
Regulator type: Transcription factor
Regulation mode: repressor
Size: 4 genes in 2 operons
Method: comparative genomics reconstruction; positions are relative to the first gene's start codon

Regulated operons:
- hutC-hutU-hutH. Sites: TAGCTTGTATTTACTTGTAT at -167 (score 5.6); TTACTTGTATATACAAGCTA at -157 (score 6.1). Genes: hutC (swp_0132): Histidine utilization repressor, GntR family; hutU (swp_0133): Urocanate hydratase (EC 4.2.1.49); hutH (swp_0134): Histidine ammonia-lyase (EC 4.3.1.3).
- hutI. Sites: TAGCTTGTATATACAAGTAA at -108 (score 6.5); ATACAAGTAAATACAAGCTA at -98 (score 4.5). Genes: hutI (swp_0131): Imidazolonepropionase (EC 3.5.2.7).
